Automatic matches of the figure's words to Homo sapiens gene names (unchecked): SGSM3, PLK4, TAC3, TAC1, TAC4, TAAR9, FLNB, USO1, NXF1, SEC14L2, TAP1, TAP2, ABCB9

Caption: Meiosis I spindle formation is a result of Aurora A, Plk4, and Ran-GTP activity. Spindle assembly in the oocyte is a multistep process triggered by the cooperative activity of Plk4 (yellow) and Aurora A (red), which are essential to initiate microtubule growth at NEBD. Plk4 and Aurora A localize to MTOCs that are dispersed around condensed chromosomes. Aurora A activity is potentiated by Plk4, directly phosphorylating the kinase at five Ser/Thr residues including the T-loop activating site, but likely undergoing additional regulation by meiotic kinases and/or regulatory binding partners. Both Aurora A and Plk4 can have a distinct and shared set of substrates. We identify TACC3 as one potential downstream effector of Aurora A that localizes to MTOCs and whose phosphorylation is reduced upon Aurora A inhibition (see ). Other pathways are likely acting at later stages of spindle assembly and are able to partially overcome the defects caused by inhibition of Aurora A and Plk4. One redundant pathway is Ran-GTP, which, by increasing levels of the allosteric Aurora A activator TPX2, is important for TACC3-mediated microtubule stabilization at the spindle poles.
Paper: Plk4 and Aurora A cooperate in the initiation of acentriolar spindle assembly in mammalian oocytes. Leah Bury, et al. J Cell Biol. 2017 Nov 6;216(11):3571-3590. PMC5674873, F10
Pathway figure: Meiosis I spindle formation is a result of Aurora A, Plk4, and Ran-GTP activity
